Capuani2015 - Human Core Catabolic Network (BioModels MODEL1506170000): Oxidative Phosphorylation (part 4 of 4)
Organism: Homo sapiens
4 reactions and 112 genes.

3. ubiquinol-6 cytochrome c reductase, Complex III, EC 1.10.2.2
   2 Ferricytochrome c [model] + 2 H+ [model] + Ubiquinol-10 [model] → 2 Ferrocytochrome C [model] + 4 H+ [electroMotiveForce] + Ubiquinone-10 [model]
   Genes: (7384.1) and (7388.1) and (4519.1) and (29796.2) and (10975.1) and (7385.1) and (7386.1) and (1537.1) and (27089.1) and (7381.1) or (7384.1) and (7388.1) and (4519.1) and (29796.1) and (10975.1) and (7385.1) and (1537.1) and (7386.1) and (27089.1) and (7381.1)

4. cytochrome c oxidase, mitochondrial Complex IV, EC 1.9.3.1
   4 Ferrocytochrome C [model] + 7.92 H+ [model] + O2 [model] → 4 Ferricytochrome c [model] + 1.96 H2O [model] + 4 H+ [electroMotiveForce] + 0.02 Superoxide anion [model]
   Genes: (1351.1) and (1347.1) and (1329.1) and (1327.1) and (341947.1) and (9167.1) and (1350.1) and (4512.1) and (1349.1) and (1339.1) and (1345.1) and (4513.1) and (9377.1) and (125965.1) and (4514.1) and (170712.1) and (1346.1) and (1340.1) and (84701.1) and (1337.1)